S-adenosyl-L-methionine:mycinamicin VI 2''-O-methyltransferase
KEGG reaction R09822

Equation
Mycinamicin VI + S-Adenosyl-L-methionine <=> Mycinamicin III + S-Adenosyl-L-homocysteine

Compounds
  S-Adenosyl-L-methionine (C00019, C15H22N6O5S)
  S-Adenosyl-L-homocysteine (C00021, C14H20N6O5S)
  Mycinamicin III (C15681, C36H59NO11)
  Mycinamicin VI (C15682, C35H57NO11)

Substrate-product pairs
  S-Adenosyl-L-methionine / S-Adenosyl-L-homocysteine (RC00003)
  Mycinamicin III / Mycinamicin VI (RC00466)

Pathways
  Biosynthesis of 12-, 14- and 16-membered macrolides (map00522)
  Metabolic pathways (map01100)
  Biosynthesis of secondary metabolites (map01110)

Modules
  Mycinamicin biosynthesis, malonyl-CoA + methylmalonyl-CoA => protomycinolide IV => mycinamicin II (M00934)

Enzymes
  mycinamicin VI 2''-O-methyltransferase (EC 2.1.1.238)

Orthologs
  mycinamicin VI 2''-O-methyltransferase (mycE, K21540)

Cross-references
  RHEA: 31646
